Organism: Homo sapiens
Source: UniProt tissue, tissue

Members (1330):
- 2, A1CF, A4GALT, ABCA7, ABCB10, ABCG8, ABHD14B, ABI2, ACAP1, ACBD6, ACKR4, ACOT11, ACP4, ACTR3C, ACY1, ADAM10, ADAM17, ADAM28, ADAM33, ADAMDEC1, ADAMTSL4, ADAP2, ADCYAP1R1, ADD2, ADI1, ADIPOR1, ADIPOR2, ADIRF, AFAP1L2, AGPAT1, AHRR, AIG1, AIM2, AIRE, AK2, AKAP11, AKNA, AKR1C3, AKR7A2, ALCAM, ALDH7A1, ALKBH3, ALKBH4, ALKBH5, ALKBH8, AMER1, ANAPC11, ANGPTL2, ANKHD1, ANLN
- ANO10, ANO5, ANP32B, ANP32E, ANTXR2, ANXA7, AOC3, APBA1, APBB1IP, APC, APCDD1, APLNR, APOBEC3B, APOBEC3C, APOBEC3G, APOBR, APOC1, APOD, APOE, APOL1, APOL2, APOL3, APOL4, APOL6, APP, AQP9, ARAP1, ARAP2, ARHGAP19, ARHGAP27, ARHGAP28, ARHGAP32, ARHGAP8, ARHGAP9, ARHGDIB, ARID1A, ARL6IP1, ARMCX1, ARMCX2, ARRDC3, ART4, ASMTL, ASXL1, ATM, ATP13A4, ATP2A3, ATP2C1, ATRN, ATXN2L, AURKA
- AURKB, AVEN, B3GALNT1, B3GNT5, B3GNT8, B3GNTL1, B4GAT1, BAMBI, BANF1, BANF2, BATF, BAX, BCAS3, BCAS4, BCCIP, BCL2A1, BCL2L11, BCL2L2, BCL9, BCORL1, BEND3, BFAR, BHLHA15, BHLHE40, BID, BIN2, BIRC3, BIRC7, BIVM, BLNK, BMP2, BNC1, BNC2, BRCA2, BTBD10, BTN2A1, BTN2A2, BTN3A3, BTNL3, BTNL8, BUB1, C11orf24, C1GALT1C1, C1RL, C1orf21, C3AR1, C4A, C4B, CA13, CACNA2D3
- CACNB1, CALY, CAMK1G, CAMKK2, CAPRIN2, CARD11, CARD16, CARD8, CARD9, CARMIL2, CASP1, CASP3, CASP7, CASP8, CASS4, CBFA2T3, CBLB, CBR3, CC2D2A, CCDC68, CCDC8, CCDC80, CCER2, CCL16, CCL19, CCL21, CCL22, CCL28, CCL8, CCN4, CCNE2, CCNG2, CCP110, CCR10, CCR4, CCR5, CCR6, CCR9, CCRL2, CD109, CD163, CD163L1, CD180, CD200R1, CD244, CD274, CD300LF, CD302, CD5L, CD6
- CD84, CDC123, CDCA4, CDIPT, CDK14, CDRT15, CEACAM3, CEBPB, CECR2, CENPM, CENPU, CEP85L, CERK, CFAP36, CGNL1, CHEK2, CHI3L2, CHIT1, CHMP2B, CHMP4B, CHMP4C, CHODL, CHP1, CHPF, CHPT1, CHRDL2, CHST10, CHST11, CHST12, CHST2, CHST3, CHST4, CHST7, CHST8, CHSY1, CIDEB, CILK1, CLCF1, CLDN1, CLEC11A, CLEC12B, CLEC17A, CLEC2A, CLEC2D, CLEC4A, CLEC4D, CLEC6A, CLEC7A, CLECL1P, CLIC2
- CLIC6, CLMP, CLN3, CLOCK, CLU, CMAS, CMKLR1, CNBP, CNIH1, CNNM3, CNOT1, CNOT2, CNOT3, CNOT6L, CNOT9, CNR2, CNTROB, COASY, COL20A1, COL21A1, COL4A3, COL8A1, COL8A2, COLEC10, COLGALT1, CORO1A, CORO7, COX6A2, CPNE5, CPTP, CPVL, CRB3, CREB3L2, CRIM1, CRLF1, CRLF3, CRTAM, CRTC1, CRTC2, CRTC3, CRY2, CST7, CTDSP1, CTF1, CTH, CTNNBL1, CTSC, CTSE, CXCL11, CXCL12
- CXCL16, CXCR4, CYLD, CYP1B1, CYP26A1, CYP2A13, CYP2S1, CYP7B1, CYSLTR1, CYSLTR2, CYTIP, DAB2, DACH1, DAZAP2, DCLK1, DCSTAMP, DCUN1D5, DCXR, DDHD1, DDX11, DDX39A, DDX60, DEDD2, DELE1, DENND4A, DERL3, DHCR24, DHRS2, DHRS7, DHX16, DHX32, DHX34, DHX58, DIABLO, DIP2B, DIRC1, DLC1, DMTF1, DNAAF6, DNAJB2, DNAJB6, DNAJC28, DNAJC30, DNALI1, DNASE1L3, DNMT1, DNMT3A, DNMT3B, DNPH1, DOCK2
- DOCK6, DOK1, DOK2, DOK3, DOK4, DOK7, DPH1, DPH2, DPH3, DPY19L2P2, DRG1, DRG2, DSG4, DSTYK, DTD1, DTL, DUSP12, DUSP23, DYM, DYNLRB2, DYNLT1, DYSF, E2F6, EAF1, EAF2, ECHS1, EED, EEF1G, EFNA3, EHF, EHMT2, EIF2AK2, EIF3E, EIF4H, ELAC2, ELF1, ELF2, ELF4, ELMO1, ELMOD2, EMILIN1, EMILIN2, ENGASE, ENTPD2, ENTPD3, EOLA1, EPSTI1, ERAP2, ERBB4, ERBIN
- ERMAP, ERV3-1, ERVFRD-1, ERVW-1, ESR2, ETV1, EXO1, FAM110A, FAM110B, FAM167A, FAM170A, FAM20B, FAM50A, FAM53B, FARP1, FASTKD1, FASTKD2, FASTKD3, FASTKD5, FBXO16, FBXO17, FBXO44, FCMR, FCN1, FCRL1, FCRL2, FCRL3, FCRL5, FCRL6, FCRLA, FCRLB, FERMT1, FERMT3, FEZ2, FFAR2, FGFR1OP2, FGFR3, FGFRL1, FHL1, FHOD1, FILIP1, FLG, FLG2, FLNB, FLT3, FLVCR2, FNDC5, FOCAD, FOLH1, FOLR3
- FOXO1, FPR2, FRMD8, FRS2, FTMT, FUT10, FUT9, FXYD1, FYB1, FZD10, FZD4, FZR1, G6PC3, GABARAPL2, GAL3ST2, GAL3ST4, GALNT10, GALNT12, GALNT14, GALNT15, GALNT17, GALNT6, GALNT8, GALNT9, GAPT, GAS2, GAS6, GBA2, GBA3, GCKR, GCNT4, GCSAM, GEM, GGT7, GIMAP1, GIMAP4, GIMAP5, GIMAP6, GIMAP7, GIMAP8, GJD3, GLCCI1, GLI1, GLI3, GLRX2, GLRX3, GMDS, GMPR2, GNAL, GNB1L
- GNE, GNRHR, GOLGA6A, GOLGA8B, GOLM1, GPBAR1, GPR18, GPR183, GPR33, GPR65, GPR84, GPR85, GPRC5A, GPRC5B, GPRC5D, GPRC6A, GRB10, GSDMC, GSTO1, GTDC1, GTPBP2, GZMK, HACD2, HACD3, HACD4, HAPLN3, HASPIN, HAUS7, HCAR2, HCAR3, HCFC2, HCG22, HCP5, HCST, HECA, HELB, HELZ2, HID1, HIF3A, HINFP, HIPK3, HLA-F, HMBOX1, HMGN3, HNF4G, HNRNPDL, HOPX, HPSE, HR, HRH4
- HSCB, HSD11B2, HSD17B6, HSDL1, HSH2D, HSPB1, HTD2, HTR1A, HUS1B, HVCN1, HYCC1, IBTK, IDO1, IDO2, IFIH1, IFIT3, IFT74, IFT81, IGF1R, IGFL2, IGSF6, IKBIP, IKBKB, IKZF1, IKZF3, IKZF4, IL17RD, IL18BP, IL18R1, IL18RAP, IL1F10, IL21R, IL22RA2, IL27RA, IL34, IL36RN, IL4I1, ING3, INPP5E, INSM2, INSR, IPMK, IQSEC1, IRAK2, IRF7, ISG20, ITGB1BP1, ITGB3BP, ITGB4, ITLN1
- ITSN1, JAKMIP2, JAML, JAZF1, JMJD6, KCMF1, KCNE1, KCNE2, KCNJ1, KCNK15, KCNK6, KCNQ1, KCNV2, KDSR, KEL, KHDRBS2, KHK, KIF1B, KIF2B, KIF2C, KIF4A, KISS1R, KLF6, KLK1, KLK14, KLK6, KLK8, KLRF1, KMT2B, KRT24, KTN1, LACC1, LAMA2, LAMP2, LAMP3, LAMP5, LANCL1, LAPTM5, LAT, LAT2, LAX1, LCLAT1, LCP1, LCP2, LDB1, LDLRAP1, LEPROTL1, LGALS13, LGR4, LHFPL6
- LILRA5, LIMA1, LINS1, LIPH, LIPN, LITAF, LMAN1L, LMAN2L, LMX1A, LNPEP, LOXL3, LPAR1, LPAR2, LPAR3, LPIN2, LPXN, LRP10, LRPPRC, LRRC25, LRRC3, LRRC70, LTB, LTF, LUZP6, LY6E, LY6G6D, LY75, LZTFL1, LZTS1, LZTS2, MADCAM1, MADD, MAFIP, MAML1, MAMSTR, MAP1S, MAP3K14, MAP3K15, MAP3K7, MAP4K1, MARCHF1, MARCHF5, MARCO, MARK4, MBP, MCF2, MCRS1, MDFIC, MDS2, MED15
- MED25, MEFV, MEI1, MERTK, METTL3, MGAT4A, MGAT5B, MGST2, MICAL1, MKRN2, MLF1, MLH1, MLLT11, MLX, MLYCD, MMACHC, MMP19, MMP25, MNAT1, MRC2, MRPL28, MRPL41, MRPL43, MRTFA, MS4A7, MTERF3, MTMR11, MTMR4, MTSS1, MUC15, MXRA5, MYH14, MYH7B, MYO1D, MYO6, MYO9B, MZB1, N4BP1, NAALAD2, NAALADL1, NAGLU, NBEA, NBPF14, NCKIPSD, NCOR2, NCR3, NDN, NEDD8, NEK7, NEK8
- NEMF, NF2, NFATC1, NFATC2, NFATC4, NFKBIE, NFKBIZ, NFRKB, NHERF1, NHP2, NIBAN1, NICN1, NINJ2, NIPBL, NIPSNAP3A, NIT2, NKD1, NKD2, NLRC4, NLRC5, NLRP2B, NME1, NME6, NMI, NMUR2, NOB1, NOC3L, NOD1, NOSTRIN, NOTCH1, NOTCH4, NOXA1, NPC1L1, NPC2, NPFFR2, NPL, NPSR1, NPY6R, NR5A1, NRG1, NRG3, NRROS, NSD1, NSMF, NSRP1, NTN4, NUCB2, NUDT7, NUFIP1, NUP210
- NUP214, NUPR1, NXPH4, OR51E2, ORC5, OSBPL3, OSBPL7, OTOGL, OTUB1, OXER1, P2RY11, P2RY13, P2RY14, P2RY2, P3H2, P3H4, PACRG, PADI1, PAFAH1B3, PAK1IP1, PAK2, PALLD, PAOX, PARP10, PARP2, PARP3, PARP4, PARP9, PARVG, PBOV1, PCBP1, PCDH12, PCDH15, PCSK7, PDCD1LG2, PDCL3, PDE6D, PDE9A, PDGFC, PDGFD, PDIK1L, PDLIM1, PDLIM7, PEG10, PELI3, PER1, PGAP6, PGLYRP1, PHF20, PHF7
- PHLDA3, PHYH, PIANP, PIAS4, PIBF1, PID1, PIH1D1, PIK3CD, PIM3, PIMREG, PITPNM3, PKD2L1, PLA1A, PLA2G10, PLA2G15, PLA2G2D, PLA2G3, PLAC8, PLD1, PLEKHA2, PLEKHF1, PLEKHG5, PLEKHM1, PLK2, PLPP6, PLSCR1, PLSCR3, PLSCR4, PLTP, PLXNC1, PLXND1, PMS2P1, PMS2P2, PNISR, PNKP, PNN, PNO1, PNPLA4, POFUT2, POGLUT1, POLK, POMZP3, PORCN, POU2AF1, PPARG, PPIAL4A, PPIL2, PPP1R12B, PPP1R18, PPP6C
- PPP6R3, PPRC1, PQBP1, PRAF2, PRDM2, PRELID1, PREX1, PRKACB, PROKR1, PRPF40B, PRR5, PRSS33, PSD4, PSEN1, PSMG2, PSTPIP1, PTGDR2, PTGER1, PTK2B, PTP4A1, PTPN7, PTPRH, PTPRU, PTTG2, PUF60, PXDN, PXK, PXYLP1, PYCARD, PYHIN1, RAB11FIP1, RAB11FIP5, RAB2B, RAB41, RAB43, RACGAP1, RAD1, RAD51AP1, RAD51C, RAD51D, RAD54B, RASGRP4, RBM11, RBM14, RBM23, RBP5, RBP7, RBPMS, RC3H1, RC3H2
- RCSD1, RDH11, RELL1, RELL2, RELT, REM1, REST, REXO2, RFFL, RGL1, RGS18, RHOH, RILP, RIN2, RIPK2, RNASE2, RNASE6, RNASEL, RNF11, RNF125, RNF135, RNF182, RNF34, RNF6, RNGTT, RNPC3, RP1, RPAIN, RSPH14, RSPO1, RTKN, RTN4RL1, RTN4RL2, RTP3, RWDD3, RXFP1, S100A14, S100P, S100PBP, S100Z, S1PR4, S1PR5, SAAL1, SAMHD1, SAMSN1, SAP30, SAP30L, SAPCD2, SARNP, SASH1
- SCARF2, SCGB3A1, SCIMP, SCN11A, SCN5A, SDAD1, SDC3, SDF2L1, SELENOW, SEMA4D, SEMA7A, SENP1, SEPTIN9, SERINC5, SERPINA2, SERPINA5, SGPP2, SH2B2, SH2D1A, SH2D2A, SH3BGRL3, SH3D19, SH3GLB1, SHARPIN, SIGLEC1, SIGLEC10, SIGLEC12, SIGLEC14, SIGLEC5, SIGLEC6, SIGLEC7, SIGLEC9, SIKE1, SIL1, SIPA1, SIRPA, SIVA1, SLA2, SLAIN2, SLAMF7, SLAMF8, SLAMF9, SLC10A4, SLC10A6, SLC10A7, SLC11A1, SLC16A7, SLC17A2, SLC22A1, SLC22A15
- SLC22A16, SLC22A2, SLC22A4, SLC25A15, SLC25A19, SLC25A2, SLC25A24, SLC25A26, SLC29A3, SLC2A6, SLC35D2, SLC37A1, SLC38A1, SLC39A14, SLC39A5, SLC39A8, SLC40A1, SLC41A1, SLC46A1, SLC46A2, SLC4A5, SLC4A7, SLC5A11, SLC6A19, SLC7A5, SLC7A7, SLC7A8, SLC9A5, SLCO1B1, SLCO2A1, SLCO2B1, SLCO4A1, SLCO6A1, SLF2, SMAD6, SMARCD3, SMG1, SMIM11, SMIM29, SMOC1, SNAI2, SNAP29, SNCG, SOCS1, SORBS2, SORL1, SOX12, SOX13, SOX17, SOX18
- SP100, SP110, SP140, SPARCL1, SPATA13, SPATA2, SPATA9, SPDYA, SPDYE3, SPEN, SPHKAP, SPON1, SRSF8, SRXN1, SS18L1, SSBP3, SSC5D, SSPN, SSTR5, SSX1, SSX2, SSX2IP, ST20, ST3GAL1, ST8SIA4, STAB1, STAB2, STC1, STC2, STK33, STK40, STX8, SUCLG2, SUCO, SULT1A3, SULT1B1, SUMO1P1, SUMO4, SWAP70, SYNCRIP, SYNE1, TAAR1, TAOK3, TARDBP, TARM1, TBC1D10C, TBC1D23, TBC1D3, TBKBP1, TBPL2
- TBRG4, TBXAS1, TCEAL1, TCF23, TENM2, TENM3, TERF2, TFAP2D, TFCP2, TFEC, TFR2, THUMPD2, TICAM2, TIMELESS, TINAGL1, TIRAP, TLK2, TLR1, TLR10, TLR2, TLR4, TLR7, TLR9, TM6SF1, TM7SF2, TMEM150B, TMEM183BP, TMEM184C, TMEM204, TMEM43, TMEM9, TMIGD2, TMUB1, TNFAIP8, TNFRSF10A, TNFRSF10B, TNFRSF10C, TNFRSF10D, TNFRSF11B, TNFRSF13B, TNFRSF13C, TNFRSF14, TNFRSF18, TNFRSF19, TNFRSF21, TNFRSF25, TNFRSF6B, TNFSF10, TNFSF11, TNFSF12
- TNFSF13B, TNFSF14, TNFSF15, TNIP1, TNIP3, TNKS2, TNS2, TNS3, TOP2A, TOP2B, TOPORS, TP53, TP53BP2, TP53RK, TP53TG5, TP73, TPCN1, TPD52, TPR, TPSAB1, TRAF5, TRAF7, TRAPPC2L, TRAT1, TRDMT1, TREM1, TREX1, TRIB3, TRIL, TRIM22, TRIM28, TRIM32, TRIM33, TRIM34, TRIM39, TRIP10, TRPC6, TRPM2, TRPS1, TRPT1, TRUB1, TSC22D3, TSPAN32, TSPYL1, TSSK6, TSTD1, TTBK1, TTLL3, TTYH2, TTYH3
- TUBB, TUSC1, TWNK, TXNRD1, TXNRD2, TYROBP, UBASH3A, UBD, UBE2K, UBE2Z, UBE4B, UGDH, UNC13D, UNC80, UNC93A, UPRT, USP25, UTP20, VAV3, VEGFC, VNN1, VNN2, VPREB3, VPS29, VPS35, VPS39, VPS45, VSIR, VSX1, VTCN1, WAS, WDR77, WIPF1, WNK3, WNT16, WNT3A, WWP2, XCL1, XPNPEP2, XPO1, XPR1, XRN1, XRN2, XRRA1, YES1, YPEL4, YY1AP1, YY2, ZBED1, ZBP1
- ZBTB20, ZC3H12A, ZC3HC1, ZDHHC9, ZEB1, ZFAND5, ZFAT, ZFPM1, ZFYVE16, ZMIZ1, ZNF169, ZNF174, ZNF200, ZNF22, ZNF263, ZNF264, ZNF284, ZNF317, ZNF324, ZNF385B, ZNF396, ZNF397, ZNF436, ZNF468, ZNF521, ZNF593, ZNF622, ZNF653, ZNF692, ZXDC

Category: Spleen